Kinetic measurements of one enzymatic reaction
Homo sapiens: 4-trimethylammoniobutyraldehyde dehydrogenase (EC 1.2.1.47), ALDH9A1 (P49189). Source: Molecular and biochemical characterization of rat gamma-trimethylaminobutyraldehyde dehydrogenase and evidence for the involvement of human aldehyde dehydrogenase 9 in carnitine biosynthesis (PMID 10702312).
  forward direction; tissue liver; rate law Michaelis-Menten; recombinant; pH 9, 37 °C; concentration(4-Trimethylammoniobutanal) 0.0001 M, Km(NADP+) 0.004695 M
Rattus norvegicus: 4-trimethylammoniobutyraldehyde dehydrogenase (EC 1.2.1.47).
  forward direction; rate law Michaelis-Menten; pH 9, 37 °C; Km(NADP+) 0.00163 M, concentration(4-Trimethylammoniobutanal) 0.0001 M
  forward direction; rate law Michaelis-Menten; recombinant; pH 9, 37 °C; concentration(4-Trimethylammoniobutanal) 0.0001 M, Km(NADP+) 0.00423 M

Reaction: H2O + NADP+ + 4-Trimethylammoniobutanal <-> H+ + NADPH + 4-Trimethylammoniobutanoate (SABIO-RK)
MetaNetX Reaction: MNXR129511